Pathway figure: Sphingolipid metabolism in various subcellular compartments
Paper: Tumor-suppressive sphingosine-1-phosphate receptor-2 counteracting tumor-promoting sphingosine-1-phosphate receptor-1 and sphingosine kinase 1 — Jekyll Hidden behind Hyde. Noriko Takuwa, et al. Am J Cancer Res. 2011;1(4):460-481. PMC3186046, F2

Caption: Sphingolipid metabolism in various subcellular compartments. Ceramide (Cer) is produced either by de novo synthesis from palmitoyl CoA (palmCoA) and L-serine with sequential enzymatic reactions in endoplasmic reticulum (ER) or through degradation of sphingomyelin (SM) by the action of sphingomyelinases in the plasma membrane and intracellular membranes including lysosomes. Cer is deacylated by ceramidase to yield sphingosine (Sph), which is then phosphorylated by SphK1/2 to generate S1P. S1P is exported through a plasma membrane S1P transporter, leading to activation of the G protein-coupled S1P receptor subtypes (S1PR1∼S1PR5). S1P could be either dephos-phorylated by S1P phosphatase1/2 (SPP) back to Sph or degraded to ethanolamine-phosphate (Eth-P) and hexadece-nal (hxdcnl) by S1P lyase (SPL) to leave sphingolipid metabolic pathway. SphK1 is present in both cytosolic and membrane-bound fractions, both being enzymatically active. SPPs and SPL are located in ER. Intracellular transfer of Cer from ER to Golgi is facilitated by transfer proteins such as CERT, and both Cer and SM traffic between membrane compartments via vesicular transport [, ]. PE, phosphatidylethanolamine.
